Possible Homo sapiens genes, matched automatically to the figure's text: COX4I1, COX6A1, AKR1C3, COX5B, COX15, PTGER4, HPGDS, COX17, COX11, PTGER3, PTGIS, COX6A2, PTGS1, COX8C, PTGER1, COX7B2, COX6B2, COX10, TFDP2, PTGDS, COX7A1, COX8A, TFDP1, COX6B1, COX7B, KAT5, PTGES3, COX4I2, TBXAS1, COX7A2, COX5A

Caption: Generally, a given cell type forms only one or two of these products in abundance. For example, circulating human platelets form primarily thromboxanes. Abbreviations include: cPLA2, cytosolic phospholipase A2; sPLA2, nonpancreatic, secretory phospholipase A2; PG, prostaglandin; PGHS, prostaglandin endoperoxide H synthase; COX, cyclooxygenase; POX, peroxidase; H-PGDS, hematopoietic PGD synthase; L-PGDS, lipocalin-type PGD synthase; cPGES, cytosolic PGE synthase; mPGES-1, microsomal PGE synthase-1; PGFS, PGF synthase; PGIS, PGI (prostacyclin) synthase; TXAS, TxA synthase. DP1, DP2, EP1, EP2, EP3, EP4, FP, IP and TP are designations for the G protein linked PG receptors. Reprinted with permission from Reference ; copyright 2008 Elsevier.
Paper: Enzymes of the Cyclooxygenase Pathways of Prostanoid Biosynthesis. William L. Smith, et al. Chem Rev. ;111(10):5821-5865. PMC3285496, F1
Pathway figure: Enzymes of the Cyclooxygenase Pathways of Prostanoid Biosynthesis
